CSF2RB (Homo sapiens): relations recorded in NCI Pathway Interaction Database
The pairs below are inferred automatically from reactions and complexes. Any citations are for those, not for the pair itself.

CSF2RB catalyses a step that follows the step catalysed by EFNA1 [PMID 1652056, 7556092, 7982920, 8052307, 8643691, 9029085 and 34 more]; EPHA2 [PMID 1652056, 7556092, 7982920, 8052307, 8643691, 9029085 and 34 more]; ESR1 [PMID 1652056, 7556092, 7982920, 8052307, 8643691, 9029085 and 34 more]; GAB1 [PMID 1652056, 7556092, 7982920, 8052307, 8643691, 9029085 and 34 more]; GNB1 [PMID 1652056, 7556092, 7982920, 8052307, 8643691, 9029085 and 34 more]; GNG2 [PMID 1652056, 7556092, 7982920, 8052307, 8643691, 9029085 and 34 more]; GRAP2 [PMID 1652056, 7556092, 7982920, 8052307, 8643691, 9029085 and 34 more]; IL2 [PMID 1652056, 7556092, 7982920, 8052307, 8643691, 9029085 and 34 more]; IL2RA [PMID 1652056, 7556092, 7982920, 8052307, 8643691, 9029085 and 34 more]; IL2RB [PMID 1652056, 7556092, 7982920, 8052307, 8643691, 9029085 and 34 more]; IL2RG [PMID 1652056, 7556092, 7982920, 8052307, 8643691, 9029085 and 34 more]; JAK1 [PMID 1652056, 7556092, 7982920, 8052307, 8643691, 9029085 and 34 more]; JAK3 [PMID 1652056, 7556092, 7982920, 8052307, 8643691, 9029085 and 34 more]; LAT [PMID 1652056, 7556092, 7982920, 8052307, 8643691, 9029085 and 34 more]; LCK [PMID 1652056, 7556092, 7982920, 8052307, 8643691, 9029085 and 34 more]; LCP2 [PMID 1652056, 7556092, 7982920, 8052307, 8643691, 9029085 and 34 more]; NHERF1 [PMID 1652056, 7556092, 7982920, 8052307, 8643691, 9029085 and 34 more]; NHERF2 [PMID 1652056, 7556092, 7982920, 8052307, 8643691, 9029085 and 34 more]; PDGFB [PMID 1652056, 7556092, 7982920, 8052307, 8643691, 9029085 and 34 more]; PDGFRB [PMID 1652056, 7556092, 7982920, 8052307, 8643691, 9029085 and 34 more]; PELP1 [PMID 1652056, 7556092, 7982920, 8052307, 8643691, 9029085 and 34 more]; PIK3CB [PMID 1652056, 7556092, 7982920, 8052307, 8643691, 9029085 and 34 more]; PIK3CG [PMID 1652056, 7556092, 7982920, 8052307, 8643691, 9029085 and 34 more]; PIK3R6 [PMID 1652056, 7556092, 7982920, 8052307, 8643691, 9029085 and 34 more]; PTEN [PMID 1652056, 7556092, 7982920, 8052307, 8643691, 9029085 and 34 more].
CSF2RB catalyses a step that follows the step catalysed by SRC [PMID 1652056, 7556092, 7982920, 8052307, 8643691, 9029085 and 34 more]; VAV1 [PMID 1652056, 7556092, 7982920, 8052307, 8643691, 9029085 and 34 more].